NFIA: pathway-derived functional interactions
Reactome functional interaction network. Organism: Homo sapiens.

NFIA acts on [activation] CRCP, POLR1C, POLR1D, POLR2E, POLR2F, POLR2H, POLR2K, POLR2L, POLR3A, POLR3B, POLR3C, POLR3D, POLR3E, POLR3F, POLR3G, POLR3GL, POLR3H, POLR3K.
NFIA inhibits (-) and is acted on by [activation, inhibition, same reaction] FOXA1.
NFIA inhibits (-) and is acted on by [activation, inhibition] CREBBP, EP300, ESR1, FOS, JUN, POU2F1, SP1.
NFIA is acted on by [expression control] GATA1, MAFF, MAFK.
NFIA is functionally linked, without direction, to [same reaction] FOXA2, FOXA3, NFIB, NFIC, NFIX, SSB.